A KEGG ortholog group

This ortholog is macrolide resistance protein.
KEGG ortholog K19061
Symbol: mrx
